(2S,3R)-2,3-dihydroxy-4-(phosphonooxy)butanoate (cpd33768) in ModelSEED biochemistry

formula C4H6O8P, charge -3, mass 213.06; SMILES O=C([O-])[C@@H](O)[C@H](O)COP(=O)([O-])[O-]; InChIKey ZCZXOHUILRHRQJ-GBXIJSLDSA-K

Synonyms: (2S,3R)-2,3-dihydroxy-4-(phosphonatooxy)butanoate; 4-O-phospho-D-threonate; 4-phospho-D-threonate

MetaCyc CPD-19879; ChEBI 136590

Formed in:
- ATP + (2S,3R)-2,3,4-trihydroxybutanoate <=> ADP + H+ + (2S,3R)-2,3-dihydroxy-4-(phosphonooxy)butanoate (rxn41776, EC 2.7.1.219)
Consumed in:
- NAD + (2S,3R)-2,3-dihydroxy-4-(phosphonooxy)butanoate <=> NADH + H+ + (2S)-2-hydroxy-3-oxo-4-(phosphonatooxy)butanoate (rxn41472)
- NAD + (2S,3R)-2,3-dihydroxy-4-(phosphonooxy)butanoate <=> NADH + CO2 + Glycerone-phosphate (rxn41534, EC 1.1.1.408)